Pathway figure: Quantification of the full chemotaxis pathway
Paper: Targeted Proteomics-Driven Computational Modeling of Macrophage S1P Chemosensing . Nathan P. Manes, et al. Mol Cell Proteomics. 2015 Oct;14(10):2661-2681. PMC4597143, F4
Candidate Homo sapiens genes, from OCR of the figure and alias matching: OPN1SW, S1PR1, S1PR2, GNA12, GNA13, GNAO1, GNAQ, PC, RGS1, RGS2, PLD1, PID1, RGS6, INPP5D, RGS9, PRKCA, APC, DOCK2, CDC42, RGS12, PIK3CA, ARHGEF1, ELMO1, ARHGAP5, ARHGAP24, PIK3CB, ARHGEF2, PIK3CG, ARHGEF4, PARD3, PIK3R1, ARHGEF6, PREX1, PIK3R5, ARHGEF7, PIKFYVE, PTEN, DOCK1, RHOA, BRAF, ILK, PDPK1, PTK2B, MAPK1, GRB2, CSK, MAPK8, RAPGEF1, BCAR1, ITK, PRKCZ, FYN, MAP2K1, RASGRP2, SRC, MAP2K4, CRK, PTK2, RPS6KA3, MAP3K1, CAPN2, ABI2, CFI, EZR, VCL, BAD, CAPNS1, GIT1, GSN, MYLK, WAS, CTNNB1, DOK1, PXN, DIAPH1, SLC9A1, WASF1, NCF1, ELK1, FERMT3, BAIAP2, DIAPH3, WASF2, TMSB4X, NCKAP1, BRK1, ENAH, ZYX, FOXO3, JUN, NFKB1, RELA

Caption: Quantification of the full chemotaxis pathway. The full pathway is composed of 164 nodes, 333 edges, 382 genes, 1,252 proteins, and 15 small molecules. Each node color depicts the sum of the copies per cell of its members. Almost all of the protein abundance values were estimated. Selected clusters of nodes are indicated by numerals: 1. G-protein coupled receptor signaling, 2. phosphatidylinositol 4,5-bisphosphate 3-kinases, 3. guanine nucleotide exchange factors, 4. small GTPases, 5. focal adhesions, 6. integrin and cell adhesion molecules, 7. actin cytoskeleton, 8. actomyosin, and 9. transcription factors.
